TSN: innate immunity interactions
Curated in InnateDB. Organism: Homo sapiens.

GIT2 interacts with TSN (physical association). coimmunoprecipitation, epithelial cell, embryonic kidney cell line, PMID 21988832; affinity chromatography technology, PMID 21988832